MK 6892
Rattus norvegicus, Comparative Toxicogenomics Database, MeSH C549062

Interactions in context:
- MK 6892 binds to and results in increased activity of HCAR2 protein (PMID 20184326)
- [MK 6892 binds to and results in increased activity of HCAR2 protein] which results in decreased abundance of Fatty Acids, Nonesterified (PMID 20184326)
